amychelin biosynthetic gene cluster from Streptomyces sp. AA4 (MIBiG BGC0000300)

Organism: Streptomyces sp. AA4 (NCBI taxon 591158)
Biosynthetic class: NRPS, Type I
Locus: GG657746.1, positions 2722391-2757628
Annotation: completeness unknown, quality questionable.

Compounds
- amychelin: C30H42N8O14, 738.2820 Da; SMILES OC[C@@H](NC(=O)[C@H](CO)NC(=O)[C@H]1COC(=N1)C1=CC=CC=C1O)C(=O)N[C@@H](CO)C(=O)N[C@H](CCCN(O)C=O)C(=O)N[C@@H]1CCCN(O)C1=O; bioactivity: siderophore; database ids npatlas:NPA011646, pubchem:24205476

Genes, in cluster order
- SSMG_02531 (EFL06860.1; 198 aa, - strand): TetR family transcriptional regulator. predicted role: regulatory
- SSMG_02532 (EFL06861.1; 496 aa, + strand): predicted protein. predicted role: biosynthetic, additional
- SSMG_02533 (EFL06862.1; 453 aa, + strand): amine oxidase. predicted role: biosynthetic, additional; domains DAO
- SSMG_02534 (EFL06863.1; 410 aa, + strand): predicted protein. predicted role: transport
- SSMG_02535 (EFL06864.1; 1117 aa, - strand): non-ribosomal peptide synthetase. predicted role: biosynthetic; domain order PP-binding - Heterocyclization - AMP-binding - PCP
- SSMG_02536 (EFL06865.1; 2362 aa, - strand): hypothetical protein. predicted role: biosynthetic; domain order Condensation_LCL - AMP-binding - PCP - Condensation_LCL - AMP-binding - PCP - Epimerization
- SSMG_02537 (EFL06866.1; 1401 aa, - strand): predicted protein. predicted role: biosynthetic; domain order NRPS-COM_Nterm - Condensation_DCL - AMP-binding - PCP - Epimerization
- SSMG_02538 (EFL06867.1; 2333 aa, - strand): predicted protein. predicted role: biosynthetic; domain order NRPS-COM_Nterm - Condensation_DCL - AMP-binding - PCP - Condensation_LCL - AMP-binding - PCP - Epimerization - NRPS-COM_Cterm
- SSMG_02539 (EFL06868.1; 73 aa, - strand): mbtH protein. predicted role: biosynthetic, additional
- SSMG_02540 (EFL06869.1; 268 aa, - strand): LipE protein. predicted role: biosynthetic, additional; domains PF00561, Abhydrolase_6
- SSMG_02541 (EFL06870.1; 391 aa, - strand): major facilitator superfamily transporter multidrug resistance protein. predicted role: transport
- SSMG_02542 (EFL06871.1; 515 aa, + strand): 2,3-dihydroxybenzoate-AMP ligase. predicted role: biosynthetic, additional; domain order AMP-binding
- SSMG_02543 (EFL06872.1; 327 aa, + strand): predicted protein. predicted role: transport
- SSMG_02544 (EFL06873.1; 327 aa, + strand): predicted protein. predicted role: transport
- SSMG_02545 (EFL06874.1; 436 aa, - strand): salicylate synthase. predicted role: biosynthetic; domains SalSyn
- SSMG_02546 (EFL06875.1; 426 aa, - strand): peptide monooxygenase. predicted role: biosynthetic; domains Orn_monoox, Pyr_redox_2

Assembly line
Modules named Unk have no recorded position, so they may be out of order or listed twice.
Module Unk01 on SSMG_02535 (NRPS type1): adenylation selecting serine [Structure-based inference; X-ray crystallography]
Module Unk02 on SSMG_02536 (NRPS type1): adenylation selecting serine [Structure-based inference; X-ray crystallography]
Module Unk03 on SSMG_02536 (NRPS type1): adenylation selecting serine [Structure-based inference; X-ray crystallography]
Module Unk04 on SSMG_02537 (NRPS type1): adenylation selecting N5-hydroxyornithine [Structure-based inference; X-ray crystallography]
Module Unk05 on SSMG_02538 (NRPS type1): adenylation selecting serine [Structure-based inference; X-ray crystallography]
Module Unk06 on SSMG_02538 (NRPS type1): adenylation selecting N5-formyl-N5-hydroxyornithine [Structure-based inference; X-ray crystallography]
Module Unk07 on SSMG_02542 (NRPS type1): adenylation selecting salicylic acid [Homology; X-ray crystallography]

References: PMID 21699219